MNXR143068: Salmochelin S4 exchange

Reaction: Salmochelin-S4 (MNXM145924) [side 1] = Salmochelin-S4 (MNXM145924) [side 2]
Mass and charge balanced. Transport between compartments.
Compounds:
- Salmochelin-S4 (MNXM145924; biggM:salchs4)

The same reaction in each source database:
- BiGG EX_salchs4_e (Salmochelin S4 exchange): Salmochelin-S4 [model boundary] = Salmochelin-S4 [extracellular]
